UBE2O (Homo sapiens): relations recorded in Comparative Toxicogenomics Database
Pathway Commons computed the links between genes from records about chemicals. Many just mean that two genes share a chemical or a treatment in the cited papers.

UBE2O has its expression controlled by INS [PMID 28628672].
UBE2O has its state changed by OGA.
UBE2O is affected by 2,2',4,4'-Tetrabromodiphenyl ether [PMID 31675489]; 2-methylcholine [PMID 21179406]; 3,3',5,5'-tetrabromobisphenol A [PMID 31675489]; 3-isobutyl-1-methyl-7H-xanthine [PMID 28628672]; 4,4'-sulfonyldiphenol [PMID 28628672]; FR900359 [PMID 37730182]; adefovir pivoxil [PMID 25596134]; aflatoxin B1 [PMID 30157460]; atrazine [PMID 22378314]; bisphenol A [PMID 31675489, 37567409]; caffeine [PMID 35688186]; chloroacetaldehyde [PMID 25596134]; cidofovir anhydrous [PMID 25596134]; clodronic acid [PMID 25596134]; cobalt dichloride [PMID 19320972, 24386269]; copper(II) sulfate [PMID 19549813, 20599845, 21595052]; coumarin [PMID 35688186]; cyclosporin A [PMID 20106945, 25596134]; dexamethasone [PMID 28628672]; dicrotophos [PMID 28302478]; dioxygen [PMID 25596134]; doxorubicin [PMID 29803840]; enzyme inhibitor [PMID 23301498]; indometacin [PMID 28628672]; ivermectin [PMID 32959892].
UBE2O is affected by ribonucleotide; temozolomide [PMID 31758290]; urethane [PMID 28818685].